Reaction: ornithine racemase
KEGG reaction R00672

Equation
L-Ornithine <=> D-Ornithine

Compounds
- L-Ornithine (C00077, C5H12N2O2)
- D-Ornithine (C00515, C5H12N2O2)

Substrate-product pairs
- L-Ornithine / D-Ornithine (RC00302)

Pathways
- D-Amino acid metabolism (map00470)
- Biosynthesis of various siderophores (map00975)
- Metabolic pathways (map01100)
- Biosynthesis of secondary metabolites (map01110)

Modules
- Staphyloferrin A biosynthesis, L-ornithine => staphyloferrin A (M00876)

Enzymes
- amino-acid racemase (EC 5.1.1.10)
- ornithine racemase (EC 5.1.1.12)
- arginine racemase (EC 5.1.1.9)

Orthologs
- ornithine racemase (orr, K21898)
- amino-acid racemase (racX, ygeA, K25316): E. coli ygeA
- amino-acid racemase (alr, bsrV, K25317)

Cross-references
- RHEA: 11587
